One subsystem of iCHOv1_DG44, a genome-scale metabolic model of Cricetulus griseus: 60 reactions and 7 genes.
The model file names no subsystems; reactions are grouped by the subsystem or pathway that their identifiers have in BiGG, VMH, KEGG or MetaCyc, so a group may be only a fragment of its pathway.

reaction | equation | compartment | EC | gene rule | PMID
H2O transport, Golgi apparatus | H2O [cytosol] <=> H2O [golgi apparatus] | several | - | - | -
UDP-GlcNAc Golgi transport via CMP antiport | UDP-N-acetyl-D-glucosamine [cytosol] + UMP [golgi apparatus] <=> UDP-N-acetyl-D-glucosamine [golgi apparatus] + UMP [cytosol] | several | - | Slc35d2 or Slc35a3 or Slc35b4 | -
UDP-Gal Golgi transport via CMP antiport | UDPgalactose [cytosol] + UMP [golgi apparatus] <=> UDPgalactose [golgi apparatus] + UMP [cytosol] | several | - | Slc35a2 | -
UDP-GalNAc Golgi transport via CMP antiport | UDP-N-acetyl-D-galactosamine [cytosol] + UMP [golgi apparatus] <=> UDP-N-acetyl-D-galactosamine [golgi apparatus] + UMP [cytosol] | several | - | Slc35a2 | -
CMP-Sia Golgi transport via CMP antiport | CMP [golgi apparatus] + CMP-N-acetylneuraminate [cytosol] <=> CMP [cytosol] + CMP-N-acetylneuraminate [golgi apparatus] | several | - | Slc35a1 | -
3'-Phosphoadenylyl sufate Golgi transport | 3'-Phosphoadenylyl sulfate [cytosol] <=> 3'-Phosphoadenylyl sulfate [golgi apparatus] | several | - | Slc35b2 | -
Choline phosphate intracellular transport | Choline phosphate [cytosol] <=> Choline phosphate [golgi apparatus] | several | - | - | -
Choline intracellular transport | Choline [golgi apparatus] <=> Choline [cytosol] | several | - | - | -
Digalsgalside hs intracellular transport | Digalactosylceramidesulfate [cytosol] <=> Digalactosylceramidesulfate [golgi apparatus] | several | - | - | -
Digalside hs intracellular transport | Digalactosylceramide [cytosol] <=> Digalactosylceramide [golgi apparatus] | several | - | - | -
CoA transport in Golgi via diffusion | Coenzyme A [cytosol] <=> Coenzyme A [golgi apparatus] | several | - | - | -
Acgagbside hs intracellular transport | Alpha GalNAc globoside [cytosol] <=> Alpha GalNAc globoside [golgi apparatus] | several | - | - | -
Blood group intracellular transport | Type IIIA glycolipid [golgi apparatus] <=> Type IIIA glycolipid [cytosol] | several | - | - | -
Blood group intracellular transport | Type IIIAb [golgi apparatus] <=> Type IIIAb [cytosol] | several | - | - | -
Acn13acngalgbside hs intracellular transport | Sialyl (1,3) sialyl (2,6) galactosylgloboside [cytosol] <=> Sialyl (1,3) sialyl (2,6) galactosylgloboside [golgi apparatus] | several | - | - | -
Acn23acngalgbside intracellular transport | Sialyl (2,3) sialyl (2,6) galactosylgloboside [cytosol] <=> Sialyl (2,3) sialyl (2,6) galactosylgloboside [golgi apparatus] | several | - | - | -
Blood group intracellular transport | 3',8'-LD1 [golgi apparatus] <=> 3',8'-LD1 [cytosol] | several | - | - | -
Acnacngalgbside hs intracellular transport | Disialyl galactosylgloboside [cytosol] <=> Disialyl galactosylgloboside [golgi apparatus] | several | - | - | -
Blood group intracellular transport | VI3NeuAc-nLc6Cer [golgi apparatus] <=> VI3NeuAc-nLc6Cer [cytosol] | several | - | - | -
Galacglcgalgbside hs intracellular transport | Gal-GlcNAc-Gal globoside [cytosol] <=> Gal-GlcNAc-Gal globoside [golgi apparatus] | several | - | - | -
Blood group intracellular transport | (Gal)3 (Glc)1 (GlcNAc)1 (LFuc)1 (Cer)1 [golgi apparatus] <=> (Gal)3 (Glc)1 (GlcNAc)1 (LFuc)1 (Cer)1 [cytosol] | several | - | - | -
Blood group intracellular transport | (Gal)4 (Glc)1 (GlcNAc)2 (LFuc)1 (Cer)1 [golgi apparatus] <=> (Gal)4 (Glc)1 (GlcNAc)2 (LFuc)1 (Cer)1 [cytosol] | several | - | - | -
Blood group intracellular transport | (Gal)6 (Glc)1 (GlcNAc)3 (LFuc)2 (Cer)1 [golgi apparatus] <=> (Gal)6 (Glc)1 (GlcNAc)3 (LFuc)2 (Cer)1 [cytosol] | several | - | - | -
Galgluside hs intracellular transport | Galactosyl glucosyl ceramide [cytosol] <=> Galactosyl glucosyl ceramide [golgi apparatus] | several | - | - | -
Galactocerebroside intracellular transport | D-galactosyl-N-acylsphingosine [cytosol] <=> D-galactosyl-N-acylsphingosine [golgi apparatus] | several | - | - | -
Gd1b2 hs intracellular transport | GD1beta [cytosol] <=> GD1beta [golgi apparatus] | several | - | - | -
Gd1c hs intracellular transport | GD1c [cytosol] <=> GD1c [golgi apparatus] | several | - | - | -
GDP intracellular transport | GDP [cytosol] <=> GDP [golgi apparatus] | several | - | - | -
Proton transport, Golgi | H+ [golgi apparatus] <=> H+ [cytosol] | several | - | - | -
Gp1calpha hs intracellular transport | GP1c alpha [cytosol] <=> GP1c alpha [golgi apparatus] | several | - | - | -
Gp1c hs intracellular transport | GP1c [cytosol] <=> GP1c [golgi apparatus] | several | - | - | -
Gq1balpha hs intracellular transport | GQ1balpha [cytosol] <=> GQ1balpha [golgi apparatus] | several | - | - | -
Gq1b hs intracellular transport | GQ1b [cytosol] <=> GQ1b [golgi apparatus] | several | - | - | -
Gt1a hs intracellular transport | GT1a [cytosol] <=> GT1a [golgi apparatus] | several | - | - | -
Mannose efflux from Golgi apparatus | D-Mannose [golgi apparatus] => D-Mannose [cytosol] | several | - | - | -
Phosphate transport, Golgi apparatus | Phosphate [golgi apparatus] => Phosphate [cytosol] | several | - | - | -
Oagd3 hs intracellular transport | 9-O-Acetylated GD3 [cytosol] <=> 9-O-Acetylated GD3 [golgi apparatus] | several | - | - | -
F1alpha transport (from golgi to lysosome) | F1alpha [golgi apparatus] <=> F1alpha [lysosome] | several | - | - | -
Oagt3 hs intracellular transport | 9-O-Acetylated GT3 [cytosol] <=> 9-O-Acetylated GT3 [golgi apparatus] | several | - | - | -
Phosphatidate scramblase | Phosphatidate(2-) [cytosol] <=> Phosphatidate(2-) [golgi apparatus] | several | - | - | -
Adenosine 3',5'-bisphosphate Golgi transport | Adenosine 3',5'-bisphosphate [golgi apparatus] => Adenosine 3',5'-bisphosphate [cytosol] | several | - | - | -
Phosphatidylcholine scramblase | Phosphatidylcholine [cytosol] <=> Phosphatidylcholine [golgi apparatus] | several | - | - | -
Blood group intracellular transport | III3Fuc-nLc6Cer [golgi apparatus] <=> III3Fuc-nLc6Cer [cytosol] | several | - | - | -
Blood group intracellular transport | Lea glycolipid [golgi apparatus] <=> Lea glycolipid [cytosol] | several | - | - | -
Blood group intracellular transport | (Gal)2 (GalNAc)1 (Glc)1 (GlcNAc)1 (LFuc)2 (Cer)1 [golgi apparatus] <=> (Gal)2 (GalNAc)1 (Glc)1 (GlcNAc)1 (LFuc)2 (Cer)1 [cytosol] | several | - | - | -
Blood group intracellular transport | IV3-a-NeuAc,III3-a-Fuc-nLc4Cer [golgi apparatus] <=> IV3-a-NeuAc,III3-a-Fuc-nLc4Cer [cytosol] | several | - | - | -
Blood group intracellular transport | IV3-a-Neu5Ac,III4-a-Fuc-Lc4Cer [golgi apparatus] <=> IV3-a-Neu5Ac,III4-a-Fuc-Lc4Cer [cytosol] | several | - | - | -
Blood group intracellular transport | Ley glycolipid [golgi apparatus] <=> Ley glycolipid [cytosol] | several | - | - | -
Blood group intracellular transport | V3Fuc,III3Fuc-nLc6Cer [golgi apparatus] <=> V3Fuc,III3Fuc-nLc6Cer [cytosol] | several | - | - | -
Blood group intracellular transport | (Gal)4 (Glc)1 (GlcNAc)3 (LFuc)3 (Cer)1 [golgi apparatus] <=> (Gal)4 (Glc)1 (GlcNAc)3 (LFuc)3 (Cer)1 [cytosol] | several | - | - | -
Blood group intracellular transport | (Gal)3 (Glc)1 (GlcNAc)2 (LFuc)3 (Cer)1 [golgi apparatus] <=> (Gal)3 (Glc)1 (GlcNAc)2 (LFuc)3 (Cer)1 [cytosol] | several | - | - | -
Blood group intracellular transport | Leb glycolipid [golgi apparatus] <=> Leb glycolipid [cytosol] | several | - | - | -
Blood group intracellular transport | Lacto-N-fucopentaosyl III ceramide [golgi apparatus] <=> Lacto-N-fucopentaosyl III ceramide [cytosol] | several | - | - | -
Blood group intracellular transport | (Gal)3 (Glc)1 (GlcNAc)1 (LFuc)2 (Cer)1 [golgi apparatus] <=> (Gal)3 (Glc)1 (GlcNAc)1 (LFuc)2 (Cer)1 [cytosol] | several | - | - | -
Fucgalgbside hs intracellular transport | Fucosyl galactosylgloboside [cytosol] <=> Fucosyl galactosylgloboside [golgi apparatus] | several | - | - | -
Sgalside hs intracellular transport | Sulfatide galactocerebroside [cytosol] <=> Sulfatide galactocerebroside [golgi apparatus] | several | - | - | -
Sphingomyelin intracellular transport | Sphingomyelin betaine [cytosol] <=> Sphingomyelin betaine [golgi apparatus] | several | - | - | -
Ser FSLASH Thrtg | Ser FSLASH Thr g [golgi apparatus] <=> Ser FSLASH Thr g [lysosome] | several | - | - | -
GDPFuc Golgi transport via CMP antiport | GDP-L-fucose [cytosol] + GMP [golgi apparatus] <=> GDP-L-fucose [golgi apparatus] + GMP [cytosol] | several | - | Slc35c1 | -
GMP transport (Golgi) | GMP [cytosol] <=> GMP [golgi apparatus] | several | - | - | -

Genes: Slc35d2, Slc35a3, Slc35b4, Slc35a1, Slc35c1, Slc35b2, Slc35a2

Subsystem: Transport, Golgi Apparatus